AMBP: innate immunity interactions
Curated in InnateDB. Organism: Homo sapiens.

- AMBP interacts with FHL3 (physical association). two hybrid, PMID 25416956
- Complex of 103 interactors (physical association). anti bait coimmunoprecipitation, peripheral blood, PMID 22278372